A biochemical reaction

Equation
D-Ribose 5-phosphate <=> D-Ribulose 5-phosphate

Compounds
D-Ribose 5-phosphate (C00117, C5H11O8P)
D-Ribulose 5-phosphate (C00199, C5H11O8P)

Substrate-product pairs
D-Ribose 5-phosphate / D-Ribulose 5-phosphate (RC00434)

Pathways
Pentose phosphate pathway (map00030)
Carbon fixation by Calvin cycle (map00710)
Metabolic pathways (map01100)
Biosynthesis of secondary metabolites (map01110)
Microbial metabolism in diverse environments (map01120)
Carbon metabolism (map01200)
Biosynthesis of amino acids (map01230)

Modules
Pentose phosphate pathway (Pentose phosphate cycle) (M00004)
Pentose phosphate pathway, non-oxidative phase, fructose-6P => ribose-5P (M00007)
Reductive pentose phosphate cycle (Calvin cycle) (M00165)
Pentose phosphate pathway, archaea, fructose-6P => ribose-5P (M00580)

Name of this reaction: D-ribose-5-phosphate aldose-ketose-isomerase
KEGG reaction R01056

Enzymes
ribose-5-phosphate isomerase (EC 5.3.1.6)

Orthologs
ribose 5-phosphate isomerase A (rpiA, K01807): human 101060545, RPIA; budding yeast RKI1; Arabidopsis RSW10, RPI2, EMB3119, AT5G44520; E. coli rpiA
ribose 5-phosphate isomerase B (rpiB, K01808): E. coli rpiB

Cross-references
RHEA: 14660
